Class: catalytic receptor

Members:
- DExD/H-box helicase 58: RIGI (RNA sensor RIG-I)
- interferon induced with helicase C domain 1: IFIH1 (interferon induced with helicase C domain 1)
- DExH-box helicase 58: DHX58 (DExH-box helicase 58)

Target family: RIG-I-like receptor family